Relations of Homo sapiens TECPR2 in Comparative Toxicogenomics Database, through Pathway Commons

TECPR2 is affected by 17beta-estradiol [PMID 22217510]; 5-azacytidine [PMID 19194470]; Arsenic [PMID 25304211]; aflatoxin B1 [PMID 30157460]; atrazine [PMID 22378314]; benzo[a]pyrene [PMID 19770486, 26238291, 27901495]; benzo[a]pyrene diol epoxide I [PMID 26238291]; bisphenol A [PMID 31601247]; butanal [PMID 26079696]; copper(II) sulfate [PMID 19549813]; cyclosporin A [PMID 27989131]; fulvestrant [PMID 31601247]; menadione [PMID 20044591]; methylmercury chloride [PMID 28001369]; norethisterone acetate [PMID 22217510]; sunitinib [PMID 31533062]; valproic acid [PMID 25979313].